microRNA: hsa-miR-499a-5p
Species: Homo sapiens
Database: DIANA-TarBase

Experimentally supported targets (54):
ACOX1, ARID2, ARK2N, ATP2A2, BMP2K, C18orf54, CD226, CFL2, CLOCK, CUX1, DNPH1, ETS1, FECH, FNDC3A, GPAT3, GPR180, GTF3C4, GXYLT1, HNRNPD, INSIG1, KIF21A, KLHL9, MAP3K7, MDM2, MINPP1,
MYO1C, NCAPG, PABIR3, PICALM, POLR3F, RAB11FIP1, RAB21, RC3H2, RICTOR, RRP1B, SAMD5, SDCBP, SLC9A6, SSPN, TADA1, TMED10, UHRF2, USP1, VAMP7, VPS50, XPO4, XRN1, YLPM1, YWHAG, ZCCHC3,
ZFAND5, ZMPSTE24, ZNF107, ZNF792
